Pathways of ethanol elimination in the human body
Recent advances in alcohol metabolism: from the gut to the brain. Modan R. Goldman, et al. Physiol Rev. 2025 Oct 01;105(4). PMC12345593, F2

Once in the bloodstream, the majority (94–98%) of ethanol undergoes oxidative metabolism in the liver. Acetate can be oxidized in the liver or be shuttled out of the hepatocyte as a fuel source for other tissues (heart, muscle, brain). Non-oxidative metabolism accounts for less than 1%, producing metabolites such as fatty acid ethyl esters (FAEEs), phosphatidylethanol (PEth), and ethyl glucuronide/sulfate (EtG/EtS) in various organs. A small fraction (2–6%) of ethanol is excreted unchanged via breath (1–3%), urine (1–3%), and sweat (<0.2%), with implications for biomarker and diagnostic applications. Created with BioRender.com
